Reaction: 2-cis-(+)-abscisate = Xanthoxic acid
Not balanced or not checked.
Compounds:
- 2-cis-(+)-abscisate (MNXM725931; chebi:37569), C15H19O4, charge -1, SMILES CC1=CC(=O)CC(C)(C)[C@@]1(O)/C=C/C(C)=C\C(=O)[O-]
- Xanthoxic acid (MNXM7882; chebi:32303), C15H22O4, charge 0, SMILES CC(=C/C(=O)O)/C=C/[C@@]12O[C@]1(C)C[C@@H](O)CC2(C)C

The same reaction in each source database:
- KEGG: Xanthoxic acid <=> Abscisate
- ModelSEED: Xanthoxic acid = 2 H+ + (-)-ABA

Names: R06956

Source identifiers: KEGG R06956, ModelSEED rxn04765
MetaNetX MNXR110679
